Pyruvate Metabolism in Trypanosoma cruzi Dm28c
Subsystem of iIS312_Trypomastigote, a genome-scale metabolic model of Trypanosoma cruzi Dm28c. It holds 9 reactions and 9 genes.

reaction | equation | compartment | EC | gene rule | PMID
Malic enzyme  NAD   mitochondrial | L-Malate + NAD+ → CO2 + NADH + Pyruvate | mitochondria | 1.1.1.38, 1.1.1.39 | TCDM_00812 | -
L alanine transaminase  mitochondrial | L-Glutamate + Pyruvate → 2-Oxoglutarate + L-Alanine | mitochondria | 2.6.1.2 | TCDM_05026 | -
Pyruvatedehydrogenase(lipoamide) | Pyruvate + Thiamine diphosphate ⇌ 2-(alpha-Hydroxyethyl)thiamine diphosphate + CO2 | mitochondria | - | TCDM_05264 | -
Pyruvate dehydrogenase (lipoamide), mitochondrial irreversible | 2-(alpha-Hydroxyethyl)thiamine diphosphate + Lipoamide C8H15NOS2 ⇌ S-Acetyldihydrolipoamide + Thiamine diphosphate | mitochondria | 1.2.4.1 | TCDM_03948 | -
Pyruvatedehydrogenase(dihydrolipoamideS-acetyltransferase) | S-Acetyldihydrolipoamide + CoA + H+ → Acetyl-CoA + Dihydrolipoamide C8H17NOS2 | mitochondria | - | TCDM_04684 or TCDM_04768 | -
Acetatesuccinatecoatransferase | Acetyl-CoA + Succinate ⇌ Acetate + Succinyl-CoA | mitochondria | - | TCDM_01578 | -
Glycine cleavage complex  lipoamide   mitochondrial | Dihydrolipoamide C8H17NOS2 + NAD+ → H+ + Lipoamide C8H15NOS2 + NADH | mitochondria | 1.8.1.4 | TCDM_10742 | -
Malic enzyme (NAD) | L-Malate + NAD+ → CO2 + NADH + Pyruvate | cytosol | 1.1.1.38, 1.1.1.39 | TCDM_00813 | -
L-alanine transaminase | L-Glutamate + Pyruvate → 2-Oxoglutarate + L-Alanine | cytosol | 2.6.1.2 | TCDM_05026 | -